Automatic matches of the figure's words to Homo sapiens gene names (unchecked): ACE2, MIF, NOTCH3

Caption: Scheme illustrating the effects of S protein on brain pericytes in absence of productive viral infection. Exposure of ACE2+ human brain vascular pericytes to SARS-CoV-2 S protein active trimer induces NF-κB signaling pathway and modulates intracellular Ca2+ activity. The intracellular signaling changes in brain pericytes upon S protein exposure are accompanied by an increased expression of contractile and myofibrogenic markers as well as secretion of inflammatory cytokines and chemokines. S protein effects are potentiated under hypoxic conditions, which are associated to vascular comorbidities that have been demonstrated to exacerbate COVID-19 pathogenesis. We postulate that SARS-CoV-2 could impair neurovascular functions by deregulating the functions of ACE2+ pericytes via S protein active trimer.
Paper: SARS-CoV-2 deregulates the vascular and immune functions of brain pericytes via Spike protein. Rayan Khaddaj-Mallat, et al. Neurobiol Dis. 2021 Dec;161:105561-105561. PMC8590447, F12
Pathway figure: SARS-CoV-2 deregulates the vascular and immune functions of brain pericytes via Spike protein
